Raffinose/Stachyose in an organism that the file does not name
Subsystem of OptFlux repository model iBif452, a genome-scale metabolic model of an organism that the file does not name. It holds 2 reactions and 7 genes.

1. Raffinose Abc Transporter
   ATP_C10H16N5O13P3 [cytosol] + H2O_H2O [cytosol] + Raffinose_C18H32O16 [extraorganism] → ADP_C10H15N5O10P2 [cytosol] + H+ [cytosol] + Phosphate_H3O4P [cytosol] + Raffinose_C18H32O16 [cytosol]
   Genes: BIFADO_01433 and BIFADO_01432 and BIFADO_01431 and BIFADO_00182 and BIFADO_00183 and BIFADO_00184 and BIFADO_01569

2. stachyose  Abc Transporter
   ATP_C10H16N5O13P3 [cytosol] + H2O_H2O [cytosol] + Stachyose_C24H42O21 [extraorganism] → ADP_C10H15N5O10P2 [cytosol] + H+ [cytosol] + Phosphate_H3O4P [cytosol] + Stachyose_C24H42O21 [cytosol]
   Genes: BIFADO_01433 and BIFADO_01432 and BIFADO_01431 and BIFADO_00182 and BIFADO_00183 and BIFADO_00184 and BIFADO_01569